2,3,3',4,4',5-hexachlorobiphenyl
Mus musculus, Comparative Toxicogenomics Database, MeSH C087667

2,3,3',4,4',5-hexachlorobiphenyl results in increased activity of protein:
- Cyp1a1, Cyp1a2 (PMID 10986007)
- Ahr (PMID 25654323)
- Nr1i3 (PMID 19746742)

2,3,3',4,4',5-hexachlorobiphenyl results in increased expression of mRNA:
- Cyp1a2, Cyp1b1 (PMID 23674508)
- Cyp1a1 (PMID 16750337)
- Cyp3a11 (PMID 17324954)

2,3,3',4,4',5-hexachlorobiphenyl binds to protein:
- Ahr (PMID 20728228)

Interactions in context:
- 2,3,3',4,4',5-hexachlorobiphenyl inhibits the reaction [Tetrachlorodibenzodioxin results in increased activity of CYP1A1 protein] (PMID 16750337)
- 2,3,3',4,4',5-hexachlorobiphenyl inhibits the reaction [Androstenols results in decreased activity of NR1I3 protein] (PMID 19746742)
